Organism: Burkholderia pseudomallei (strain 668)

Sub-pathway: L-leucine from 3-methyl-2-oxobutanoate
Step 1 of 4: 2-isopropylmalate synthase, gene leuA (BURPS668_1279), UniProt A3N7K7, EC 2.3.3.13
  3-methyl-2-oxobutanoate + acetyl-CoA + H2O = (2S)-2-isopropylmalate + CoA + H(+) [RHEA:21524]
  Cofactors: Mn(2+)
  Location: Cytoplasm
  Function: Catalyzes the condensation of the acetyl group of acetyl-CoA with 3-methyl-2-oxobutanoate (2-ketoisovalerate) to form 3-carboxy-3-hydroxy-4-methylpentanoate (2-isopropylmalate).
  Evidence for the pathway: by sequence model
Step 2 of 4: 3-isopropylmalate dehydratase large subunit, gene leuC (BURPS668_A2454), UniProt A3NM77, EC 4.2.1.33
  (2R,3S)-3-isopropylmalate = (2S)-2-isopropylmalate [RHEA:32287]
  Cofactors: [4Fe-4S] cluster
  Evidence for the pathway: by sequence model
Step 2 of 4: 3-isopropylmalate dehydratase small subunit, gene leuD (BURPS668_A2452), UniProt A3NM75, EC 4.2.1.33
  (2R,3S)-3-isopropylmalate = (2S)-2-isopropylmalate [RHEA:32287]
  Function: Catalyzes the isomerization between 2-isopropylmalate and 3-isopropylmalate, via the formation of 2-isopropylmaleate.
  Evidence for the pathway: by sequence model

Pathway: L-leucine biosynthesis (amino-acid biosynthesis) in Burkholderia pseudomallei (strain 668).
